Relations of Homo sapiens PTPN7 in Comparative Toxicogenomics Database, through Pathway Commons

PTPN7 is affected by (+)-catechin [PMID 24763279]; all-trans-retinoic acid [PMID 33167477]; alpha phellandrene [PMID 25075043]; benzene [PMID 19162166]; benzo[e]pyrene [PMID 30157460]; curcumin [PMID 17198877]; dioxygen [PMID 26516004]; diuron [PMID 35967413]; lead(0) [PMID 19921347]; methapyrilene [PMID 30157460]; nickel atom [PMID 25583101]; paclitaxel [PMID 15907983]; paracetamol [PMID 26690555, 33387578]; rotenone [PMID 29955902]; triphenyltin analog [PMID 12788061]; valproic acid [PMID 29154799].